Organism: Escherichia coli K-12 MG1655
EC: 2.7.7.89, 2.7.7.42
General function: Involved in [glutamate-ammonia-ligase] adenylyltransferase activity
Specific function: Adenylation and deadenylation of glutamate--ammonia ligase

Reactions:
Adenosine triphosphate + [L-glutamate:ammonia ligase (ADP-forming)] => Pyrophosphate + adenylyl-[L-glutamate:ammonia ligase (ADP-forming)]

Metabolites:
Adenosine triphosphate; Pyrophosphate

Gene Ontology:
Function: adenylyltransferase activity; catalytic activity; nucleotidyltransferase activity; transferase activity; transferase activity, transferring phosphorus-containing groups; [glutamate-ammonia-ligase] adenylyltransferase activity

References:
PMID 9278503, PMID 16738553, PMID 8412694, PMID 15130478

Protein: Glutamate-ammonia-ligase adenylyltransferase (glnE, b3053, UniProt P30870); also called Glutamine-synthetase adenylyltransferase, ATase, [Glutamate--ammonia-ligase] adenylyltransferase